MNXR137472: biotin-synthase--ala-L-producing

Reaction: (4R,5S)-dethiobiotin + 2 S-adenosyl-L-methionine + L-cysteine = L-alanine + biotin + 2 2'-deoxyadenosine + 2 L-methionine
Not balanced or not checked.
Compounds:
- (4R,5S)-dethiobiotin (MNXM1020; chebi:149473), C10H17N2O3, charge -1, SMILES C[C@@H]1NC(=O)N[C@@H]1CCCCCC(=O)[O-]
- S-adenosyl-L-methionine (MNXM1363767; chebi:59789), C15H23N6O5S, charge 1, SMILES C[S+](CC[C@H]([NH3+])C(=O)[O-])C[C@H]1O[C@@H](N2C=NC3=C2N=CN=C3N)[C@H](O)[C@@H]1O
- L-cysteine (MNXM738068; chebi:35235), C3H7NO2S, charge 0, SMILES [NH3+][C@@H](CS)C(=O)[O-]
- L-alanine (MNXM1105732; chebi:57972), C3H7NO2, charge 0, SMILES C[C@H]([NH3+])C(=O)[O-]
- biotin (MNXM304; chebi:57586), C10H15N2O3S, charge -1, SMILES O=C([O-])CCCC[C@@H]1SC[C@@H]2NC(=O)N[C@@H]21
- 2'-deoxyadenosine (MNXM625; chebi:17256), C10H13N5O3, charge 0, SMILES NC1=NC=NC2=C1N=CN2[C@H]1C[C@H](O)[C@@H](CO)O1
- L-methionine (MNXM738804; chebi:57844), C5H11NO2S, charge 0, SMILES CSCC[C@H]([NH3+])C(=O)[O-]

The same reaction in each source database:
- ModelSEED rxn13428 (biotin-synthase--ala-L-producing; BTS2): 2 S-Adenosyl-L-methionine + L-Cysteine + Dethiobiotin = L-Alanine + 2 L-Methionine + BIOT + 2 Deoxyadenosine
